dibromodiphenyl ether
Carassius gibelio, Comparative Toxicogenomics Database, MeSH C558403

Interactions in context:
- CYP1A protein results in increased metabolism of dibromodiphenyl ether (PMID 22417763)
